Organism: Homo sapiens

Steps in order:

Step 1. MeSeO2H is reduced to MeSeOH by TXNRD1
Thioredoxin reductase 1 (TXNRD1) homodimer is involved in the reduction of methylseleninic acid (MeSeO2H) into methylselenenic acid (MeSeOH) (Gromer and Gross 2002).
Equation: NADPH + H+ + MeSeO2H → MeSeOH + H2O + NADP+
Compartment: cytosol
Catalysed by: 2xTXNRD1:2xFAD, methylseleninic acid reductase activity
Where:
  MeSeO2H = methylseleninic acid
  MeSeOH = methylselenenic acid
  2xTXNRD1:2xFAD = complex of 2 FAD(3-), 2 TXNRD1
Evidence (PubMed): 11782468
Follows, from another pathway: MeSebGalNac is oxidatively cleaved to MeSeO2H and 2-acetamidoglucal
Followed by: step 2

Step 2. MeSeOH is reduced to MeSeH by TXNRD1
Thioredoxin reductase 1 (TXNRD1) homodimer is involved in the reduction of methylselenenic acid (MeSeOH) into methylselenol (MeSeH) (Gromer and Gross 2002).
Equation: NADPH + MeSeOH + H+ → MeSeH + H2O + NADP+
Compartment: cytosol
Catalysed by: 2xTXNRD1:2xFAD, methylselenol reductase activity
Where:
  MeSeH = methylselenol
Evidence (PubMed): 11782468
Leads on, in another pathway, to: MeSeH is hydrolysed to H2Se by methylselenol demethylase; MeSeH is methylated to Me2Se by MeSeH methyltransferase

Participating genes (1): TXNRD1

Pathway: Metabolism of ingested MeSeO2H into MeSeH
Reactome R-HSA-5263617; GO: selenium compound metabolic process (GO:0001887)

Part of: Selenoamino acid metabolism

Methylseleninic acid (MeSeO2H) is reduced to methylselenenic acid (MeSeOH) and then further reduced to methylselenol (MeSeH) by thioredoxin reductase (TXNRD1).
Evidence (PubMed): 19406206, 11782468